Rolipram
organism not stated, Comparative Toxicogenomics Database, MeSH D020889

Rolipram results in decreased activity of protein:
- PDE4A (PMID 16621444)
- PDE4D (PMID 23873842)

Interactions in context:
- Rolipram inhibits the reaction [[Lipopolysaccharides co-treated with IFNG protein] results in increased abundance of Nitric Oxide] (PMID 11161985)
- Rolipram inhibits the reaction [[Lipopolysaccharides co-treated with IFNG protein] results in increased expression of NOS2 mRNA] (PMID 11161985)
- Rolipram promotes the reaction [Colforsin inhibits the reaction [IL6 protein results in increased phosphorylation of and results in increased activity of STAT3 protein]] (PMID 23782265)
